MNXR106204: Resistance-Nodulation-Cell Division (RND)

Reaction: hydrogencarbonate (MNXM1094693) [side 1] + prostaglandin I2 (MNXM1197) [side 2] + S-glutathionyl-ethacrynic-acid (MNXM162248) [side 1] = hydrogencarbonate (MNXM1094693) [side 2] + prostaglandin I2 (MNXM1197) [side 1] + S-glutathionyl-ethacrynic-acid (MNXM162248) [side 2]
Mass and charge balanced. Transport between compartments.
Compounds:
- hydrogencarbonate (MNXM1094693; chebi:17544), CHO3, charge -1, SMILES [H]OC(=O)[O-]
- prostaglandin I2 (MNXM1197; chebi:57403), C20H31O5, charge -1, SMILES CCCCC[C@H](O)/C=C/[C@@H]1[C@H]2C/C(=C/CCCC(=O)[O-])O[C@H]2C[C@H]1O
- S-glutathionyl-ethacrynic-acid (MNXM162248; biggM:HC02201), C23H27Cl2N3O9S, charge 0, SMILES C=C(CC)C(=O)C1=C(Cl)C(Cl)=C(OCC(=O)SC[C@H](NC(=O)CC[C@H](N)C(=O)O)C(=O)NCC(=O)O)C=C1
EC numbers: 2.A.60.1.5

The same reaction in each source database:
- BiGG r2307 (Resistance-Nodulation-Cell Division (RND)): Bicarbonate [extracellular] + Prostaglandin I2 [cytosol] + S-glutathionyl-ethacrynic-acid [extracellular] = Bicarbonate [cytosol] + Prostaglandin I2 [extracellular] + S-glutathionyl-ethacrynic-acid [cytosol]
